Organism: Homo sapiens

Receptors in cell-cell communication lists:
- CHRNA3 (Neuronal acetylcholine receptor subunit alpha-3): listed by CellChatDB (via LIANA), CellChatDB v2, Cellinker (via LIANA), ConnectomeDB2025, LIANA consensus, NicheNet v2, OmniPath ligrecextra; SLURP signalling; secreted signaling; KEGG: hsa04080; PMID 27485575
- CHRNA4 (Neuronal acetylcholine receptor subunit alpha-4): listed by CellChatDB (via LIANA), CellChatDB v2, Cellinker (via LIANA), ConnectomeDB2025, LIANA consensus, NicheNet v2, OmniPath ligrecextra; SLURP signalling; secreted signaling; KEGG: hsa04080; PMID 27485575
- CHRNA7 (Neuronal acetylcholine receptor subunit alpha-7): listed by CellChatDB (via LIANA), CellChatDB v2, Cellinker (via LIANA), ConnectomeDB2025, LIANA consensus, NicheNet v2, OmniPath ligrecextra; SLURP signalling; secreted signaling; KEGG: hsa04080; PMID 27485575
- CHRNB2 (Neuronal acetylcholine receptor subunit beta-2): listed by CellChatDB (via LIANA), CellChatDB v2, Cellinker (via LIANA), ConnectomeDB2025, LIANA consensus, NicheNet v2, OmniPath ligrecextra; SLURP signalling; secreted signaling; KEGG: hsa04080; PMID 27485575
- CHRNB4 (Neuronal acetylcholine receptor subunit beta-4): listed by CellChatDB (via LIANA), CellChatDB v2, Cellinker (via LIANA), ConnectomeDB2025, LIANA consensus, NicheNet v2, OmniPath ligrecextra; SLURP signalling; secreted signaling; KEGG: hsa04080; PMID 27485575
- CHRNA1 (Acetylcholine receptor subunit alpha): listed by CellChatDB (via LIANA), CellChatDB v2, OmniPath ligrecextra; SLURP signalling; secreted signaling; KEGG: hsa04080
- CHRNA10 (Neuronal acetylcholine receptor subunit alpha-10): listed by CellChatDB (via LIANA), CellChatDB v2, OmniPath ligrecextra; SLURP signalling; secreted signaling; KEGG: hsa04080
- CHRNA2 (Neuronal acetylcholine receptor subunit alpha-2): listed by CellChatDB (via LIANA), CellChatDB v2, OmniPath ligrecextra; SLURP signalling; secreted signaling; KEGG: hsa04080
- CHRNA5 (Neuronal acetylcholine receptor subunit alpha-5): listed by CellChatDB (via LIANA), CellChatDB v2, OmniPath ligrecextra; SLURP signalling; secreted signaling; KEGG: hsa04080
- CHRNA6 (Neuronal acetylcholine receptor subunit alpha-6): listed by CellChatDB (via LIANA), CellChatDB v2, OmniPath ligrecextra; SLURP signalling; secreted signaling; KEGG: hsa04080
- CHRNA9 (Neuronal acetylcholine receptor subunit alpha-9): listed by CellChatDB (via LIANA), CellChatDB v2, OmniPath ligrecextra; SLURP signalling; secreted signaling; KEGG: hsa04080
- CHRNB1 (Acetylcholine receptor subunit beta): listed by CellChatDB (via LIANA), CellChatDB v2, OmniPath ligrecextra; SLURP signalling; secreted signaling; KEGG: hsa04080
- CHRNB3 (Neuronal acetylcholine receptor subunit beta-3): listed by CellChatDB (via LIANA), CellChatDB v2, OmniPath ligrecextra; SLURP signalling; secreted signaling; KEGG: hsa04080
- CHRND (Acetylcholine receptor subunit delta): listed by CellChatDB (via LIANA), CellChatDB v2, OmniPath ligrecextra; SLURP signalling; secreted signaling; KEGG: hsa04080
- CHRNE (Acetylcholine receptor subunit epsilon): listed by CellChatDB (via LIANA), CellChatDB v2, OmniPath ligrecextra; SLURP signalling; secreted signaling; KEGG: hsa04080
- CHRNG (Acetylcholine receptor subunit gamma): listed by CellChatDB (via LIANA), CellChatDB v2, OmniPath ligrecextra; SLURP signalling; secreted signaling; KEGG: hsa04080
- CHRM1 (Muscarinic acetylcholine receptor M1): listed by ConnectomeDB2025; PMID 27485575
- CHRM3 (Muscarinic acetylcholine receptor M3): listed by ConnectomeDB2025; PMID 27485575

Ligand: SLURP2
Protein name: Secreted Ly-6/uPAR domain-containing protein 2